Organism: Arabidopsis thaliana
Source: PlantGSEA

Genes (44):
ACI1 ARABIDILLO-1 ARR9 AT1G77200 AT3G14380 AT3G56350 CAX2 CLE13 CLE20 CLE41 CLE44 CYCA2;1 CYP711A1 DAG2 DCP1 DCP2 eEF-1Bb1 GAMMA-TIP HCC1 HEC3 HO3 HO4 HSD1 INT2 MDO1
MYBR1 MYC4 NHX8 OFP3 PRMT4A PRMT4B RHA2B RR3 SAM1 SNX2a SNX2b SPL14 STZ SUC2 SULTR2;1 SUT4 VIT1 WOL XTH24

Set: VASCULAR_SYSTEM
PO:0000034 vascular system
Collection: other
